Pathway: AMP biosynthesis via salvage pathway
Organism: Methylobacterium radiotolerans (strain ATCC 27329 / DSM 1819 / JCM 2831 / NBRC 15690 / NCIMB 10815 / 0-1)

Class: Purine metabolism

Sub-pathway: AMP from ADP
Step 1 of 1: Adenylate kinase, gene adk (Mrad2831_2197), UniProt B1LWQ5, EC 2.7.4.3
  AMP + ATP = 2 ADP [RHEA:12973]
  Location: Cytoplasm
  Evidence for the pathway: by sequence model

Sub-pathway: AMP from adenine
Step 1 of 1: Adenine phosphoribosyltransferase, gene apt (Mrad2831_3506), UniProt B1LUP7, EC 2.4.2.7
  AMP + diphosphate = 5-phospho-alpha-D-ribose 1-diphosphate + adenine [RHEA:16609]
  Location: Cytoplasm
  Function: Catalyzes a salvage reaction resulting in the formation of AMP, that is energically less costly than de novo synthesis.
  Evidence for the pathway: by sequence model
